Organism: Pseudomonas aeruginosa PAO1
Location: Cytoplasmic Membrane
General function: fatty acid biosynthetic process, oxidation-reduction process
Specific function: iron ion binding, oxidoreductase activity

## Gene Ontology
Function: iron ion binding; oxidoreductase activity
Process: fatty acid biosynthetic process; oxidation-reduction process

Protein: hypothetical protein (PA1897)